Causal activity model. Organism: Danio rerio.

1. activity of oxr1a [PMID 32987694]
   is causally upstream of or within regulation of oocyte maturation [PMID 32987694]

2. activity of oxr1a [PMID 32987694]
   is causally upstream of or within regulation of response to oxidative stress [PMID 32987694]

Gene products: oxr1a

Model: Regulation of oocyte maturation enabled by oxr1a Drer